Protein complexes predicted from mass spectrometry experiments, hu.MAP 3.0, confidence level 6 of 6 (1 is the highest)
Organism: Homo sapiens
Each line gives the genes, then the name.

OSBP, RAB3GAP1, USP33 -> Complex 13964.1
DDX6, LSM12, NUFIP2, ATXN2L, MCRIP2 -> Complex 13965.1
FAM193A, CCDC122, CNTRL, SYCE1, GOLGA1 -> Complex 13966.1
KERA, HOXA7, NUDT12 -> Complex 13967.1
CDON, C18orf32 -> Complex 13968.1
A0A5H1ZRP1, AAGAB, CCDC32 -> Complex 13969.1
PEX7, PHYH, PEX14, ACAA1, PEX5, PEX39, NANOS1, PEX13, SPX -> Complex 13970.1
CAMKV, PNISR, JCAD -> Complex 13971.1
ADH4, ADH5 -> Complex 13972.1
SATB1, RNF212, TRIM47, SATB2 -> Complex 13973.1
CDON, PCDH19, C18orf32, DCHS1, PCDH12, PCDHGB4, PCDHGB7, PCDHGB6, PCDHGB3, PCDHGB2, PCDHGB1, PCDHGA11 -> Complex 13974.1
CENPW, CENPH, TEKT2 -> Complex 13975.1
GLRA3, GCNT3, GABRB3, GABRB2 -> Complex 13976.1
LIG4, APTX -> Complex 13977.1
FLNC, AGBL2, RFLNB, HSPB7, NUDT5 -> Complex 13978.1
SLC14A2, TMEM52B, PKP2 -> Complex 13979.1
ICA1, PRXL2C, ICA1L, TOP1MT, CEP89 -> Complex 13980.1
AKR7A2, AKR7A3, ACAT1, AKR7L -> Complex 13981.1
GAPDHS, MYL1, MYL4, ULK3 -> Complex 13982.1
ZBTB14, RAD1, HUS1B, RAD9A -> Complex 13983.1
SKI, SKIL, GATA2, SMAD4, JMJD1C, MPND -> Complex 13984.1
C5AR1, SLC29A2, PAQR7, XKR8 -> Complex 13985.1
TSPY2, FAM163B, PDC -> Complex 13986.1
XIAP, MORN3, OSTM1, BIRC7 -> Complex 13987.1
PEX10, EPCAM, ADH7, TMEM115, MTCL3, B3GNT7, SCN3B -> Complex 13988.1
P2RY10, ITPK1, TTC38 -> Complex 13989.1
MTHFR, KCNB2, KCNF1, USP20 -> Complex 13990.1
HAS3, SLC11A2, CTXN1, PAQR7, JAGN1, SPPL2B, COX14, G6PC3, SLC52A2 -> Complex 13991.1
CHRNB4, TIGD6, C6orf89, SPAG4, RNF215 -> Complex 13992.1
RAB38, PLIN2, SLC6A14 -> Complex 13993.1
DENND4B, INPP5B, PHETA2, PHETA1, PLEKHJ1 -> Complex 13994.1
TNNT1, TNNI3, MMAB -> Complex 13995.1
DCST1, MOSPD2 -> Complex 13996.1
UBE4B, OR7A5, OR2G6, SLC25A42, UBL7, USP3 -> Complex 13997.1
TCERG1, EIF1B, TCEA3, EIF3J, TCEA1, DNMT1, APEX1, FEN1, YARS1, EIF5, EIF5A, FKBP3, PLCB3, MESD, LASP1, TCEA2, PTCRA, DUSP19, PUS7, VRK1, CDV3, TMA7, SBDS -> Complex 13998.1
DHH, SERPINA5, PAEP, PGC, TGM4, HGFAC, MUC6, EPSTI1, LRGUK -> Complex 13999.1
ABLIM3, GNPDA1, GNPDA2, ACCS, AMDHD2 -> Complex 14000.1
CENPB, TRIM41, ZNF223, ZNF214 -> Complex 14001.1
TPRX1, PARP4 -> Complex 14002.1
RUFY3, RUFY2, GLT1D1, RUFY1, TRMT9B -> Complex 14003.1
